Loss of Function of SMAD4 in Cancer

Organism: Homo sapiens
Source: Reactome R-HSA-3304347

Part of: Signaling by TGF-beta Receptor Complex in Cancer
Child pathways:
- SMAD4 MH2 Domain Mutants in Cancer

SMAD4 was identified as a gene homozygously deleted in ~30% of pancreatic cancers and was named DPC4 (DPC stands for deleted in pancreatic cancer). SMAD4 maps to the chromosomal band 18q21.1, and about 90% of pancreatic carcinomas show allelic loss at chromosomal arm 18q (Hahn et al. 1996), while ~50% of pancreatic cancers show some alteration of the SMAD4 gene (reviewed by Schutte et al. 1999).
Based on COSMIC database (Catalogue Of Somatic Mutations In Cancer) (Forbes et al. 2011), mutations in the coding sequence of SMAD4 gene are frequently found in pancreatic cancer, biliary duct carcinoma and colorectal cancer (reviewed by Schutte et al. 1999). Germline SMAD4 mutations are the cause of juvenile polyposis, an autosomal dominant disease that predisposes affected individuals to hamartomatous polyps and gastrointestinal cancer (Howe et al. 1998). Homozygous Smad4 loss is embryonic lethal in mice (Takaku et al. 1998). Smad4 +/- heterozygotes appear normal but develop intestinal polyps between 6 and12 months of age and these polyps can progress to cancer. Loss of the remaining wild-type Smad4 allele is detectable only at later stages of tumor progression in Smad4+/- mice (Xu et al. 2000). Compound Apc+/-;Smad4+/- mice develop malignant tumors from intestinal polyps more rapidly than Apc+/- mice (Takaku et al. 1998).
SMAD4 coding sequence mutations are most frequently found in the MH2 domain and impair the formation of SMAD4 heterotrimers with phosphorylated SMAD2 and SMAD3 (Shi et al. 1997, Fleming et al. 2013), thereby impairing SMAD4:SMAD2/3 heterotrimer-mediated transcriptional regulation of TGF-beta responsive genes. MH2 domain is also involved in the formation of SMAD4 homotrimers which may play a role in SMAD4 protein stability (Shi et al. 1997).
Coding sequence mutations are also found in the MH1 domain of SMAD4. MH1 domain is involved in DNA binding (Dai et al. 1999) and it is also involved in the formation of SMAD4 homotrimers (Hata et al. 1997).
Evidence (PubMed): 10436786, 9214507, 9214508, 8553070, 9582123, 20952405, 9506519, 10773876, 23139211, 9990040

Members (sub-pathways included) (3): SMAD2, SMAD3, SMAD4